ABCB8
Organism: Homo sapiens
Identifier: Q9NUT2
Protein name: Mitochondrial potassium channel ATP-binding subunit

Regulation collected from pathway and interaction resources:
1. SP1 (Transcription factor Sp1) induces transcription of ABCB8 [ENCODE-proximal, ExTRI, TRRUST, DoRothEA confidence D; PMID 21046154]
2. Binding partners, no direction known: ABCB8 [HINT, HPRD; PMID 33872987, 9878413]; NOA1 [HPRD, SPIKE; PMID 16169070, 17145710]; SAT1 [HPRD, SPIKE; PMID 16169070]

Intercellular roles and location: intracellular, receptor, transmembrane